Amino Acids (Cysteine) in Methanothermobacter marburgensis str. Marburg
Subsystem of Casini2022 - Methanothermobacter marburgensis Marburg (BioModels MODEL2211290003), a genome-scale metabolic model of Methanothermobacter marburgensis str. Marburg. It holds 3 reactions and 3 genes.

- TRNA(Cys), tRNA molecule of cysteine + O-Phospho-L-serine, Phosphoserine, 3-phospho-L-serine + ATP → L-SEP-tRNACys, O-Phosphoseryl-tRNA(Cys) + AMP + Diphosphate + Intracellular proton, H+_c in the cytosol. Sep(R)S: O-phosphoserine--tRNA(Cys) ligase (EC 6.1.1.27), encoded by ISG34_00430.
- L-SEP-tRNACys, O-Phosphoseryl-tRNA(Cys) + Hydrogen sulfide + Intracellular proton, H+_c ⇌ L-Cysteinyl-tRNA(Cys) + Phosphate in the cytosol. SepCysS: O-phospho-L-seryl-tRNA:Cys-tRNA synthase (EC 2.5.1.73), encoded by ISG34_07200.
- L-Cysteinyl-tRNA(Cys) + H2O ⇌ L-Cysteine + TRNA(Cys), tRNA molecule of cysteine + Intracellular proton, H+_c in the cytosol. Pth: Peptidyl-tRNA hydrolase (cysteine) (EC 3.1.1.29), encoded by ISG34_01360.